AHCY (Homo sapiens): relations recorded in Recon X
Pathway Commons derived these pairs by rule from the database's reactions. Any PMIDs belong to those reactions, and may not test the pair.

AHCY catalyses a step that follows the step catalysed by AHCYL2 [PMID 2596825, 12590576]; ALDH1A3 [PMID 2596825, 6884990, 12590576, 12810727]; ALDH3A1 [PMID 2596825, 6884990, 12590576, 12810727]; ALDH3B1 [PMID 2596825, 6884990, 12590576, 12810727]; ALDH3B2 [PMID 2596825, 6884990, 12590576, 12810727]; ASMT [PMID 2596825, 7989373, 8397829, 8574683, 9586999, 12590576 and 3 more]; COMT [PMID 1847521, 2596825, 6693904, 7057187, 7082642, 7703232 and 10 more]; COMTD1 [PMID 2596825, 7897657, 12590576]; CYP27A1 [PMID 2403362, 2596825, 12590576]; FASN [PMID 1550832, 2596825, 8438778, 12590576]; GAMT [PMID 2001229, 2596825, 8651275, 9586999, 12590576, 15024124 and 1 more]; GNMT [PMID 1711890, 2596825, 7305945, 9586999, 10843803, 11810299 and 4 more]; HNMT [PMID 1711890, 2596825, 7305945, 7943261, 8145732, 9586999 and 5 more]; INMT [PMID 2596825, 2897456, 3350800, 9586999, 10552930, 12590576 and 2 more]; NNMT [PMID 1711890, 2596825, 7305945, 8182091, 8575745, 9586999 and 6 more]; NT5C2 [PMID 2596825, 11133996, 12590576]; PNMT [PMID 2596825, 3372503, 9586999, 11900856, 12590576, 13863458 and 2 more]; PNP [PMID 2596825, 6087295, 9305963, 12590576]; SLC28A2 [PMID 2596825, 12590576, 12856181]; SLC28A3 [PMID 2596825, 12590576, 12856181]; SLC29A1 [PMID 2596825, 10722669, 12590576, 12838422, 14607828]; SLC29A2 [PMID 2596825, 10722669, 12590576, 12838422]; SLC29A3 [PMID 2596825, 2925670, 12590576, 12838422, 15701636].
AHCY catalyses a step that precedes the step catalysed by ADA [PMID 2596825, 6947796, 12381379, 12590576, 15016824, 18769049]; ADK [PMID 970863, 2596825, 12590576, 18769049]; BHMT [PMID 2596825, 8798461, 9281325, 9586999, 12590576, 18457970 and 1 more]; BHMT2 [PMID 2596825, 9281325, 9586999, 12590576, 18230605, 18769049]; CYP27A1 [PMID 2403362, 2596825, 12590576]; FASN [PMID 1550832, 2596825, 8438778, 12590576]; GAMT [PMID 2001229, 2596825, 12590576]; MTR [PMID 2407589, 2596825, 8968736, 8968737, 9013615, 9586999 and 3 more]; PNP [PMID 2596825, 6087295, 9305963, 12590576]; SLC29A1 [PMID 2596825, 10722669, 12590576, 12838422, 14607828]; SLC29A2 [PMID 2596825, 10722669, 12590576, 12838422]; SLC29A3 [PMID 2596825, 2925670, 12590576, 12838422, 15701636].
AHCY controls consumption of L-adenosylselenohomocysteine [PMID 1711890, 7305945]; L-homocysteine [PMID 2596825, 12590576]; S-adenosyl-L-homocysteine [PMID 2596825, 12590576, 26974671]; adenosine [PMID 2596825, 12590576].
AHCY controls production of L-homocysteine [PMID 2596825, 12590576]; S-adenosyl-L-homocysteine [PMID 2596825, 12590576]; Se-methylselenocysteine; adenosine [PMID 1711890, 2596825, 7305945, 9586999, 12590576, 18769049].